Working model for mTORC1/p70S6K signaling regulation of Beta-TrCP-mediated PD-L1 degradation
Searching for the real function of mTOR signaling in the regulation of PD-L1 expression. Shi-Yong Sun. Transl Oncol. 2020 Dec;13(12):100847. PMC7451686, Fig. 1

A working model for mTORC1/p70S6K signaling regulation of β-TrCP-mediated PD-L1 degradation. mTORC1/p70S6K signaling stabilizes the E3 ubiquitin E3 ligase, β-TrCP, resulting in destabilization of PD-L1. Upon inhibition of this signaling pathway with either an mTOR or p70S6K inhibitor, β-TrCP will be degraded via the proteasome, leading to PD-L1 stabilization. The red arrow indicates the consequences of mTOR or p70S6K inhibition. (For interpretation of the references to colour in this figure legend, the reader is referred to the web version of this article.)

Possible Homo sapiens genes, matched automatically to the figure's text: MLST8, CUL1, MTOR, DEPTOR, SKP1
